(15Z)-tetracosenoyl-CoA + malonyl-CoA + H(+) = 3-oxo-(17Z)-hexacosenoyl-CoA + CO2 + CoA
Rhea reaction RHEA:85827

Left side:
- (15Z)-tetracosenoyl-CoA [(15Z)-tetracosenoyl-CoA(4−)]: CHEBI:74128; formula C45H76N7O17P3S, charge -4; SMILES CCCCCCCC/C=C\CCCCCCCCCCCCCC(=O)SCCNC(=O)CCNC(=O)[C@H](O)C(C)(C)COP(=O)([O-])OP(=O)([O-])OC[C@H]1O[C@@H](n2cnc3c(N)ncnc32)[C@H](O)[C@@H]1OP(=O)([O-])[O-]
- malonyl-CoA [malonyl-CoA(5−)]: CHEBI:57384; formula C24H33N7O19P3S, charge -5; SMILES CC(C)(COP(=O)([O-])OP(=O)([O-])OC[C@H]1O[C@@H](n2cnc3c(N)ncnc32)[C@H](O)[C@@H]1OP(=O)([O-])[O-])[C@@H](O)C(=O)NCCC(=O)NCCSC(=O)CC(=O)[O-]
- H(+) [hydron]: CHEBI:15378; formula H, charge 1; SMILES [H+]
Right side:
- 3-oxo-(17Z)-hexacosenoyl-CoA [3-oxo-(17Z)-hexacosenoyl-CoA(4−)]: CHEBI:232759; formula C47H78N7O18P3S, charge -4; SMILES CCCCCCCC/C=C\CCCCCCCCCCCCCC(=O)CC(=O)SCCNC(=O)CCNC(=O)[C@H](O)C(C)(C)COP(=O)([O-])OP(=O)([O-])OC[C@H]1O[C@@H](n2cnc3c(N)ncnc32)[C@H](O)[C@@H]1OP(=O)([O-])[O-]
- CO2 [carbon dioxide]: CHEBI:16526; formula CO2, charge 0; SMILES O=C=O
- CoA [coenzyme A(4−)]: CHEBI:57287; formula C21H32N7O16P3S, charge -4; SMILES CC(C)(COP(=O)([O-])OP(=O)([O-])OC[C@H]1O[C@@H](n2cnc3c(N)ncnc32)[C@H](O)[C@@H]1OP(=O)([O-])[O-])[C@@H](O)C(=O)NCCC(=O)NCCS
Reaction SMILES (left to right): CCCCCCCC/C=C\CCCCCCCCCCCCCC(=O)SCCNC(=O)CCNC(=O)[C@H](O)C(C)(C)COP(=O)([O-])OP(=O)([O-])OC[C@H]1O[C@@H](N2C=NC3=C2N=CN=C3N)[C@H](O)[C@@H]1OP(=O)([O-])[O-].CC(C)(COP(=O)([O-])OP(=O)([O-])OC[C@H]1O[C@@H](N2C=NC3=C2N=CN=C3N)[C@H](O)[C@@H]1OP(=O)([O-])[O-])[C@@H](O)C(=O)NCCC(=O)NCCSC(=O)CC(=O)[O-].[H+]>>CCCCCCCC/C=C\CCCCCCCCCCCCCC(=O)CC(=O)SCCNC(=O)CCNC(=O)[C@H](O)C(C)(C)COP(=O)([O-])OP(=O)([O-])OC[C@H]1O[C@@H](N2C=NC3=C2N=CN=C3N)[C@H](O)[C@@H]1OP(=O)([O-])[O-].O=C=O.CC(C)(COP(=O)([O-])OP(=O)([O-])OC[C@H]1O[C@@H](N2C=NC3=C2N=CN=C3N)[C@H](O)[C@@H]1OP(=O)([O-])[O-])[C@@H](O)C(=O)NCCC(=O)NCCS
Status: preliminary, chemically balanced.
Gene Ontology function: GO:0009922 fatty acid elongase activity
Comment: Inferred from experimental evidence in parent RHEA:32727.
Specific form of: a very-long-chain acyl-CoA + malonyl-CoA + H(+) = a very-long-chain 3-oxoacyl-CoA + CO2 + CoA (RHEA:32727)
